# F10
Type: protein
Organism: Homo sapiens
Identifier: P00742
Protein name: Coagulation factor X

Targets:
- F10 is a component of Factor Va-Xa (complex). PMID 2026608
- F10 up-regulates the activity of F2 by cleavage. PMID 25769543
- F10 up-regulates the activity of F7 by cleavage at Arg212. PMID 12524220
- F10 down-regulates the activity of APOH by cleavage at Lys336. PMID 9596664